A drug

Properties
* Formula: C22H34N4O10
* Exact mass: 514.2275
* Mol weight: 514.53

Efficacy
* Antineoplastic, Topoisomerase II inhibitor

Targets
* TOP2

Interactions
* DDI search

Class
* Antineoplastic
* DG01529  Topoisomerase inhibitor
* DG01527  Topoisomerase II inhibitor

Name of this drug: Sobuzoxane (JAN)
KEGG drug D01404
Also called: Perazolin (TN)

Classification
* Therapeutic category of drugs in Japan > 4  Agents affecting cellular function > 42  Antineoplastics > 429  Miscellaneous > 4291  Other Antitumors
* Drug groups > Antineoplastic > DG01529  Topoisomerase inhibitor > DG01527  Topoisomerase II inhibitor
* Target-based classification of drugs > Enzymes > Isomerases (EC5) > DNA topoisomerase > TOP2

Comment
* Therapeutic category: 4291
* Product: D01404<JP>

Cross-references
* CAS: 98631-95-9
* PubChem: 7848467
* ChEBI: 32136
* LigandBox: D01404
* J-GLOBAL: J269.578B
